Activation of caspases through apoptosome-mediated cleavage
Signed pathway graph from Reactome. Organism: Homo sapiens.

active caspase-3 is a complex of CASP3, ATP
active caspase-7 is a complex of ATP, CASP7
ADP is released or formed from Apoptosome, CASP7, CASP3, ATP

Genes (2): CASP3, CASP7